Equation: galactitol + NAD(+) = D-galactose + NADH + H(+)
Left side:
- galactitol: CHEBI:16813; formula C6H14O6, charge 0; SMILES OC[C@@H](O)[C@H](O)[C@H](O)[C@@H](O)CO
- NAD(+) [NAD(1−)]: CHEBI:57540; formula C21H26N7O14P2, charge -1; SMILES NC(=O)c1ccc[n+]([C@@H]2O[C@H](COP(=O)([O-])OP(=O)([O-])OC[C@H]3O[C@@H](n4cnc5c(N)ncnc54)[C@H](O)[C@@H]3O)[C@@H](O)[C@H]2O)c1
Right side:
- D-galactose [D-galactopyranose]: CHEBI:4139; formula C6H12O6, charge 0; SMILES OC[C@H]1OC(O)[C@H](O)[C@@H](O)[C@H]1O
- NADH [NADH(2−)]: CHEBI:57945; formula C21H27N7O14P2, charge -2; SMILES NC(=O)C1=CN([C@@H]2O[C@H](COP(=O)([O-])OP(=O)([O-])OC[C@H]3O[C@@H](n4cnc5c(N)ncnc54)[C@H](O)[C@@H]3O)[C@@H](O)[C@H]2O)C=CC1
- H(+) [hydron]: CHEBI:15378; formula H, charge 1; SMILES [H+]
Reaction SMILES (left to right): OC[C@@H](O)[C@H](O)[C@H](O)[C@@H](O)CO.NC(=O)C1=CC=C[N+]([C@@H]2O[C@H](COP(=O)([O-])OP(=O)([O-])OC[C@H]3O[C@@H](N4C=NC5=C4N=CN=C5N)[C@H](O)[C@@H]3O)[C@@H](O)[C@H]2O)=C1>>OC[C@H]1OC(O)[C@H](O)[C@@H](O)[C@H]1O.NC(=O)C1=CN([C@@H]2O[C@H](COP(=O)([O-])OP(=O)([O-])OC[C@H]3O[C@@H](N4C=NC5=C4N=CN=C5N)[C@H](O)[C@@H]3O)[C@@H](O)[C@H]2O)C=CC1.[H+]
Status: approved, chemically balanced.
Specific form of: an alditol + NAD(+) = an aldose + NADH + H(+) (RHEA:12785)

Literature: PMID:21212945

Enzyme classification: EC 1.1.1.21, aldose reductase
Cross-references: KEGG R01093; MetaCyc RXN-12078
Rhea entry RHEA:37963.
